Reaction: (6Z,9Z,12Z)-octadecatrienoate + NADPH = NADP(+) + cis-9-octadecenal + H2O
Not balanced or not checked.
Compounds:
- (6Z,9Z,12Z)-octadecatrienoate (MNXM3995; chebi:32391), C18H29O2, charge -1, SMILES CCCCC/C=C\C/C=C\C/C=C\CCCCC(=O)[O-]
- NADPH (MNXM738702; chebi:57783), C21H26N7O17P3, charge -4, SMILES NC(=O)C1=CN([C@@H]2O[C@H](COP(=O)([O-])OP(=O)([O-])OC[C@H]3O[C@@H](N4C=NC5=C4N=CN=C5N)[C@H](OP(=O)([O-])[O-])[C@@H]3O)[C@@H](O)[C@H]2O)C=CC1
- NADP(+) (MNXM5; chebi:58349), C21H25N7O17P3, charge -3, SMILES NC(=O)C1=CC=C[N+]([C@@H]2O[C@H](COP(=O)([O-])OP(=O)([O-])OC[C@H]3O[C@@H](N4C=NC5=C4N=CN=C5N)[C@H](OP(=O)([O-])[O-])[C@@H]3O)[C@@H](O)[C@H]2O)=C1
- cis-9-octadecenal (MNXM737572; metacycM:CPD-12667), C18H34O, charge 0, SMILES CCCCCCCC/C=C\CCCCCCCC=O
- H2O (WATER; mnx:WATER), H2O, charge 0, SMILES [H]O[H]

The same reaction in each source database:
- ModelSEED: H2O + NADP + 9-octadecenal = NADPH + 6 H+ + Gamolenic acid

Names: aldehyde dehydrogenase [NAD(P)+]; ALDEHYDE-DEHYDROGENASE-NADORNOP+-RXN.c.metaexp.CPD-12667_CPD-8117_NADP_NADPH; ALDH; aldehyde:NAD(P)+ oxidoreductase; aldehyde dehydrogenase [NAD(P)(+)]
EC numbers: 1.2.1.5 (aldehyde dehydrogenase [NAD(P)(+)])
Source identifiers: ModelSEED rxn36454
MetaNetX MNXR181771
